A KEGG ortholog group

Functional classification:
* KEGG Orthology (KO) > Brite Hierarchies > Protein families: signaling and cellular processes > Prokaryotic defense system
* Enzymes > 2. Transferases > 2.1  Transferring one-carbon groups > 2.1.1  Methyltransferases > 2.1.1.72  site-specific DNA-methyltransferase (adenine-specific)
* Prokaryotic defense system > Restriction and modification system (R-M system) > Type II R-M system > DNA methyltransferases

This ortholog is adenine-specific DNA-methyltransferase.
KEGG ortholog K07318
EC: 2.1.1.72

Cross-references:
* COG: COG3392
* GO: 0009007

References:
* Donahue JP and Peek RM. Restriction and Modification Systems Helicobacter pylori: Physiology and Genetics (2001) PMID:21290727
